SNX9: innate immunity interactions
Curated in InnateDB. Organism: Homo sapiens.

FASLG interacts with SNX9 (physical association). affinity chromatography technology, PMID 19807924; coimmunoprecipitation, epithelial cell, embryonic kidney cell line, PMID 24291222
STAT5B interacts with SNX9 (physical association; SNX9 dna). chromatin immunoprecipitation array, CD4-positive, alpha-beta T cell, peripheral blood, PMID 24497979